A mathematical model


Rules and equations
- d(V_cell)/dt = -i_tot
- d(Cr1)/dt = beta_xr1 * Cr2 - alpha_xr1 * Cr1
- d(Cr2)/dt = alpha_xr1 * Cr1 + beta_xr2 * Cr3 - (alpha_xr2 + beta_xr1) * Cr2
- d(Cr3)/dt = alpha_xr2 * Cr2 + beta_xr3 * Or4 - (alpha_xr3 + beta_xr2) * Cr3
- d(Or4)/dt = alpha_xr3 * Cr3 + beta_xr4 * Ir5 - (alpha_xr4 + beta_xr3) * Or4 - OtoB + BtoO
- d(Ir5)/dt = alpha_xr4 * Or4 - beta_xr4 * Ir5
- d(BCr1)/dt = beta_xr1 * BCr2 - alpha_xr1 * BCr1
- d(BCr2)/dt = alpha_xr1 * BCr1 + beta_xr2 * BCr3 - (alpha_xr2 + beta_xr1) * BCr2
- d(BCr3)/dt = alpha_xr2 * BCr2 + beta_xr3 * BOr4 - (alpha_xr3 + beta_xr2) * BCr3
- d(BOr4)/dt = alpha_xr3 * BCr3 + beta_xr4 * BIr5 - (alpha_xr4 + beta_xr3) * BOr4 + OtoB - BtoO
- d(BIr5)/dt = alpha_xr4 * BOr4 - beta_xr4 * BIr5
- d(Xs)/dt = (xs_inf - Xs) / tau_xs
- d(s)/dt = (s_inf - s) / tau_s
- d(r)/dt = (r_inf - r) / tau_r
- d(m)/dt = (m_inf - m) / tau_m
- d(h)/dt = (h_inf - h) / tau_h
- d(j)/dt = (j_inf - j) / tau_j
- d(d_iCaL_d_gate)/dt = (d_inf - d_iCaL_d_gate) / tau_d
- d(f)/dt = (f_inf - f) / tau_f
- d(f2)/dt = (f2_inf - f2) / tau_f2
- d(fCass)/dt = (fCass_inf - fCass) / tau_fCass
- d(Ca_i)/dt = Ca_i_bufc * ((i_leak - i_up) * V_sr / Vol_c + i_xfer - (i_b_Ca + i_p_Ca - 2 * i_NaCa) * Cm / (2 * Vol_c * F))
- d(Ca_SR)/dt = Ca_sr_bufsr * (i_up - (i_rel + i_leak))
- d(Ca_ss_Ca)/dt = Ca_ss_bufss * ((-i_CaL) * Cm / (2 * V_ss * F) + i_rel * V_sr / V_ss - i_xfer * Vol_c / V_ss)
- d(R_prime)/dt = (-k2) * Ca_ss_Ca * R_prime + k4 * (1 - R_prime)
- d(Na_i)/dt = (-(i_Na + i_b_Na + 3 * i_NaK + 3 * i_NaCa)) * Cm / (Vol_c * F)
- d(K_i)/dt = (-(i_K1 + i_to + i_Kr + i_Ks + i_p_K + i_Stim - 2 * i_NaK)) / (Vol_c * F) * Cm
- i_Stim = {-12 if time_Environment - floor(time_Environment / stim_Period) * stim_Period >= 100 and time_Environment - floor(time_Environment / stim_Period) * stim_Period <= 103; otherwise 0}
- E_Na = R * T_Environment / F * ln(Na_o / Na_i)
- E_K_reversal_potentials = R * T_Environment / F * ln(K_o_Environment / K_i)
- E_Ks = R * T_Environment / F * ln((K_o_Environment + P_kna * Na_o) / (K_i + P_kna * Na_i))
- E_Ca = 0.5 * R * T_Environment / F * ln(Ca_o / Ca_i)
- i_K1 = g_K1_0 * (T_Environment / 35 - 55 / 7) * sqrt(K_o_Environment / 5.4) * xK1_inf * (V_cell - E_K_reversal_potentials)
- KiMg = 2.8 * exp((-(V_iK1_rectification - fac * E_K_iK1_rectification)) / 180)
- KbMg = 0.45 * exp((-(V_iK1_rectification - fac * E_K_iK1_rectification)) / 20)
- Kd1SPM = 0.7 * exp((-(V_iK1_rectification - fac * E_K_iK1_rectification + 8 * Mg_Buf)) / 4.8)
- Kd2SPM = 40 * exp((-(V_iK1_rectification - fac * E_K_iK1_rectification)) / 9.1)
- temp = 1 + Mg_Buf / KbMg
- rec1 = temp * temp / (SPM / Kd1SPM + Mg_Buf / KiMg + temp * temp * temp)
- rec2 = 1 / (1 + SPM / Kd2SPM)
- xK1_inf = phi * rec1 + (1 - phi) * rec2
- i_Kr = g_Kr_0 * (T_Environment / 35 - 55 / 7) * sqrt(K_o_Environment / 5.4) * Or4 * (V_cell - E_K_reversal_potentials)
- alpha_xr1 = 1 * T_iKr_Markov / T_Base * exp(24.335 + T_Base / T_iKr_Markov * (0.0112 * V_iKr_Markov - 25.914))
- beta_xr1 = 1 * T_iKr_Markov / T_Base * exp(13.688 + T_Base / T_iKr_Markov * ((-0.0603) * V_iKr_Markov - 15.707))
- alpha_xr2 = 1 * T_iKr_Markov / T_Base * exp(22.746 + T_Base / T_iKr_Markov * (0 * V_iKr_Markov - 25.914))
- beta_xr2 = 1 * T_iKr_Markov / T_Base * exp(13.193 + T_Base / T_iKr_Markov * (0 * V_iKr_Markov - 15.707))
- alpha_xr3 = 1 * T_iKr_Markov / T_Base * exp(22.098 + T_Base / T_iKr_Markov * (0.0365 * V_iKr_Markov - 25.914))
- beta_xr3 = 1 * T_iKr_Markov / T_Base * exp(7.313 + T_Base / T_iKr_Markov * ((-0.0399) * V_iKr_Markov - 15.707))
- alpha_xr4 = 1 * T_iKr_Markov / T_Base * exp(30.016 + T_Base / T_iKr_Markov * (0.0223 * V_iKr_Markov - 30.888)) * (5.4 / K_o_iKr_Markov)^0.4
- beta_xr4 = 1 * T_iKr_Markov / T_Base * exp(30.061 + T_Base / T_iKr_Markov * ((-0.0312) * V_iKr_Markov - 33.243))
- OtoB = Or4 * Sotalol_mM * kBinding
- BtoO = BOr4 * kDiss
- i_Ks = g_Ks * Xs^2 * (V_cell - E_Ks)
- xs_inf = 1 / (1 + exp((-5 - V_iKs_Xs_gate) / 14))
- alpha_xs = 1400 / sqrt(1 + exp((5 - V_iKs_Xs_gate) / 6))
- beta_xs = 1 / (1 + exp((V_iKs_Xs_gate - 35) / 15))
- tau_xs = 1 * alpha_xs * beta_xs + 80
- i_to = g_to * r * s * (V_cell - E_K_reversal_potentials)
- s_inf = 1 / (1 + exp((V_ito_s_gate + 20) / 5))
- tau_s = 85 * exp((-(V_ito_s_gate + 45)^2) / 320) + 5 / (1 + exp((V_ito_s_gate - 20) / 5)) + 3
- r_inf = 1 / (1 + exp((20 - V_ito_r_gate) / 6))
- tau_r = 9.5 * exp((-(V_ito_r_gate + 40)^2) / 1800) + 0.8
- i_Na = g_Na * m^3 * h * j * (V_cell - E_Na)
- m_inf = 1 / (1 + exp((-56.86 - V_iNa_m_gate) / 9.03))^2
- alpha_m = 1 / (1 + exp((-60 - V_iNa_m_gate) / 5))
- beta_m = 0.1 / (1 + exp((V_iNa_m_gate + 35) / 5)) + 0.1 / (1 + exp((V_iNa_m_gate - 50) / 200))
- tau_m = 1 * alpha_m * beta_m
- h_inf = 1 / (1 + exp((V_iNa_h_gate + 71.55 - shift_INa_inact) / 7.43))^2
- alpha_h = {0.057 * exp((-(V_iNa_h_gate + 80 - shift_INa_inact)) / 6.8) if V_iNa_h_gate < -40 + shift_INa_inact; otherwise 0}
- beta_h = {2.7 * exp(0.079 * (V_iNa_h_gate - shift_INa_inact)) + 310000 * exp(0.3485 * (V_iNa_h_gate - shift_INa_inact)) if V_iNa_h_gate < -40 + shift_INa_inact; otherwise 0.77 / (0.13 * (1 + exp((V_iNa_h_gate + 10.66 - shift_INa_inact) / (-11.1))))}
- tau_h = 1 / (alpha_h + beta_h)
- j_inf = 1 / (1 + exp((V_iNa_j_gate + 71.55 - shift_INa_inact) / 7.43))^2
- alpha_j = {((-25428) * exp(0.2444 * (V_iNa_j_gate - shift_INa_inact)) - 6.948 * exp((-0.04391) * (V_iNa_j_gate - shift_INa_inact))) * (V_iNa_j_gate + 37.78) / 1 / (1 + exp(0.311 * (V_iNa_j_gate + 79.23 - shift_INa_inact))) if V_iNa_j_gate < -40 + shift_INa_inact; otherwise 0}
- beta_j = {0.02424 * exp((-0.01052) * (V_iNa_j_gate - shift_INa_inact)) / (1 + exp((-0.1378) * (V_iNa_j_gate + 40.14 - shift_INa_inact))) if V_iNa_j_gate < -40 + shift_INa_inact; otherwise 0.6 * exp(0.057 * (V_iNa_j_gate - shift_INa_inact)) / (1 + exp((-0.1) * (V_iNa_j_gate + 32 - shift_INa_inact)))}
- tau_j = 1 / (alpha_j + beta_j)
- i_b_Na = g_bna * (V_cell - E_Na)
- i_CaL = g_CaL * d_iCaL_d_gate * f * f2 * fCass * z^2 * (V_cell - 15) * F^2 / (R * T_Environment) * (0.25 * Ca_ss_Ca * exp(2 * (V_cell - 15) * F / (R * T_Environment)) - Ca_o) / (exp(2 * (V_cell - 15) * F / (R * T_Environment)) - 1)
- d_inf = 1 / (1 + exp((d_inf_shift - V_iCaL_d_gate) / 7.5))
- alpha_d = 1.4 / (1 + exp((-35 - V_iCaL_d_gate) / 13)) + 0.25
- beta_d = 1.4 / (1 + exp((V_iCaL_d_gate + 5) / 5))
- gamma_d = 1 / (1 + exp((50 - V_iCaL_d_gate) / 20))
- tau_d = 1 * alpha_d * beta_d + gamma_d
- f_inf = 1 / (1 + exp((V_iCaL_f_gate + 20) / 7))
- tau_f = (1102.5 * exp((-(V_iCaL_f_gate + 27)^2) / 225) + 200 / (1 + exp((13 - V_iCaL_f_gate) / 10)) + 180 / (1 + exp((V_iCaL_f_gate + 30) / 10)) + 20) / 4
- f2_inf = 0.75 / (1 + exp((V_iCaL_f2_gate + 35) / 7)) + 0.25
- tau_f2 = (562 * exp((-(V_iCaL_f2_gate + 27)^2) / 240) + 31 / (1 + exp((25 - V_iCaL_f2_gate) / 10)) + 80 / (1 + exp((V_iCaL_f2_gate + 30) / 10))) / 2
- fCass_inf = 0.4 / (1 + (Ca_ss_iCaL_fCass_gate / 0.05)^2) + 0.6
- tau_fCass = 80 / (1 + (Ca_ss_iCaL_fCass_gate / 0.05)^2) + 2
- i_b_Ca = g_bca * (V_cell - E_Ca)
- i_p_Ca = g_pCa * Ca_i / (Ca_i + K_pCa)
- i_p_K = g_pK * (V_cell - E_K_reversal_potentials) / (1 + exp((25 - V_cell) / 5.98))
- i_NaK = P_NaK * K_o_Environment / (K_o_Environment + K_mk) * Na_i / (Na_i + K_mNa) / (1 + 0.1245 * exp((-0.1) * V_cell * F / (R * T_Environment)) + 0.0353 * exp((-V_cell) * F / (R * T_Environment)))
- i_NaCa = K_NaCa * (exp(gamma * V_cell * F / (R * T_Environment)) * Na_i^3 * Ca_o - exp((gamma - 1) * V_cell * F / (R * T_Environment)) * Na_o^3 * Ca_i * alpha) / ((Km_Nai^3 + Na_o^3) * (Km_Ca + Ca_o) * (1 + K_sat * exp((gamma - 1) * V_cell * F / (R * T_Environment))))
- i_up = Vmax_up / (1 + K_up^2 / Ca_i^2)
- i_leak = Vol_leak * (Ca_SR - Ca_i)
- i_xfer = Vol_xfer * (Ca_ss_Ca - Ca_i)
- kcasr = max_sr - (max_sr - min_sr) / (1 + (EC / Ca_SR)^2)
- k1 = k1_prime / kcasr
- k2 = k2_prime * kcasr
- O = k1 * Ca_ss_Ca^2 * R_prime / (k3 + k1 * Ca_ss_Ca^2)
- i_rel = Vol_rel * O * (Ca_SR - Ca_ss_Ca)
- Ca_i_bufc = 1 / (1 + Buf_c * K_buf_c / (Ca_i + K_buf_c)^2)
- Ca_sr_bufsr = 1 / (1 + Buf_sr * K_buf_sr / (Ca_SR + K_buf_sr)^2)
- Ca_ss_bufss = 1 / (1 + Buf_ss * K_buf_ss / (Ca_ss_Ca + K_buf_ss)^2)
- i_tot = i_K1 + i_to + i_Kr + i_Ks + i_CaL + i_NaK + i_Na + i_b_Na + i_NaCa + i_b_Ca + i_p_K + i_p_Ca + i_Stim

Parameters
time_Environment (time); R = 8314.47; T_Environment (T) = 310; F = 96485.3; K_o_Environment (K_o) = 5.4; Ca_o = 2; Na_o = 140; V_cell (V) = -86.45; Cm = 0.115; Vol_c = 0.016404; stim_Period = 1000; P_kna = 0.03
g_K1_0 = 0.6821; Mg_Buf = 0.0356; SPM = 0.0014613; fac = 1.0648; phi = 0.8838; E_K_iK1_rectification (E_K); V_iK1_rectification (V); g_Kr_0 = 0.024; Cr1 = 0.9786; Cr2 = 0.0031; Cr3 = 0.0029; Or4 = 0.014
Ir5 = 0.0014; time_iKr_Markov (time); V_iKr_Markov (V); K_o_iKr_Markov (K_o); T_iKr_Markov (T); T_Base = 310; Sotalol_mM = 0; BCr1 = 0; BCr2 = 0; BCr3 = 0; BOr4 = 0; BIr5 = 0
kBinding = 0.005; kDiss = 0.00125; time_iKr_Markov_Sotalol_block (time); g_Ks = 0.0392; Xs = 0.00303; V_iKs_Xs_gate (V); time_iKs_Xs_gate (time); g_to = 0.2; s = 1; V_ito_s_gate (V); time_ito_s_gate (time); r = 2.11e-08
V_ito_r_gate (V); time_ito_r_gate (time); g_Na = 11; shift_INa_inact = 0; m = 0.00132; V_iNa_m_gate (V); time_iNa_m_gate (time); h = 0.7768; V_iNa_h_gate (V); time_iNa_h_gate (time); j = 0.7766; V_iNa_j_gate (V)
time_iNa_j_gate (time); g_bna = 0.00029; g_CaL = 2e-05; z = 2; d_iCaL_d_gate (d) = 5.06e-06; V_iCaL_d_gate (V); time_iCaL_d_gate (time); d_inf_shift = 5; f = 0.9999; V_iCaL_f_gate (V); time_iCaL_f_gate (time); f2 = 0.9995
V_iCaL_f2_gate (V); time_iCaL_f2_gate (time); fCass = 1; Ca_ss_iCaL_fCass_gate (Ca_ss); V_iCaL_fCass_gate (V); time_iCaL_fCass_gate (time); g_bca = 0.0004736; g_pCa = 0.0619; K_pCa = 0.0005; g_pK = 0.00973; P_NaK = 1.297; K_mk = 1
K_mNa = 40; K_NaCa = 200; K_sat = 0.1; alpha = 2.5; gamma = 0.35; Km_Ca = 1.38; Km_Nai = 87.5; Ca_i = 0.0001092; Ca_SR = 2.7656; Ca_ss_Ca (Ca_ss) = 0.0001893; V_sr = 0.001094; V_ss = 5.468e-05
d_Ca (d); Vol_xfer = 0.0038; K_up = 0.00025; Vol_leak = 0.00036; Vmax_up = 0.006375; R_prime = 0.9864; k1_prime = 0.15; k2_prime = 0.045; EC = 1.5; max_sr = 2.5; min_sr = 1; k3 = 0.06
k4 = 0.005; Vol_rel = 0.306; time_Irel (time); Buf_c = 0.2; K_buf_c = 0.001; Buf_sr = 10; K_buf_sr = 0.3; Buf_ss = 0.4; K_buf_ss = 0.00025; Na_i = 7.94017; K_i = 141.017

This is Fink2008_VentricularActionPotential (BioModels MODEL1006230009).

Publication: PMID 17919688

This a model from the article:
Contributions of HERG K+ current to repolarization of the human ventricular action potential.
Fink M, Noble D, Virag L, Varro A, Giles WR. Prog Biophys Mol Biol 2008 Jan-Apr;96(1-3):357-76 17919688 ,
Abstract:
Action potential repolarization in the mammalian heart is governed by interactions of a number of time- and voltage-dependent channel-mediated currents, as well as contributions from the Na+/Ca2+ exchanger and the Na+/K+ pump. Recent work has shown that one of the K+ currents (HERG) which contributes to repolarization in mammalian ventricle is a locus at which a number of point mutations can have significant functional consequences. In addition, the remarkable sensitivity of this K+ channel isoform to inhibition by a variety of pharmacological agents and clinical drugs has resulted in HERG being a major focus for Safety Pharmacology requirements. For these reasons we and others have attempted to define the functional role for HERG-mediated K+ currents in repolarization of the action potential in the human ventricle. Here, we describe and evaluate changes in the formulations for two K+ currents, IK1 and HERG (or IK,r), within the framework of ten Tusscher model of the human ventricular action potential. In this computational study, new mathematical formulations for the two nonlinear K+ conductances, IK1 and HERG, have been developed based upon experimental data obtained from electrophysiological studies of excised human ventricular tissue and/or myocytes. The resulting mathematical model provides much improved simulations of the relative sizes and time courses of the K+ currents which modulate repolarization. Our new formulation represents an important first step in defining the mechanism(s) of repolarization of the membrane action potential in the human ventricle. Our overall goal is to understand the genesis of the T-wave of the human electrocardiogram.
This model was taken from the CellML repository and automatically converted to SBML.
The original model was: Fink M, Noble D, Virag L, Varro A, Giles WR. (2008) - version=1.0
The original CellML model was created by:
Catherine Lloyd
The University of Auckland